Automatic matches of the figure's words to Homo sapiens gene names (unchecked): NAPRT, NAMPT, QPRT

Caption: Anabolism and catabolism of NAD+. NAD+ is synthesized from four precursors including nicotinamide (NAM), tryptophan, nicotinic acid, and nicotinamide riboside (NR) through three pathways (salvage pathway, de novo pathway, and Preiss-Handler pathway). In salvage pathway, the precursors are converted into an intermediate called nicotinamide mononucleotide (NMN) through nicotinamide phosphoribosyltransferase (NAMPT). Then NMN is converted into NAD+ via nicotinamide mononucleotide adenylyltransferase (NMNAT). NAD+ generated by this pathway is consumed by multiple enzymes including sirtuins, PARPs, and cADPR synthases, to generate NAM, and reused in salvage pathway. In Preiss-Handler pathway, nicotinic acid is converted into nicotinate mononucleotide (NAMN) through nicotinic acid phosphoribosyltransferase (NAPRT), then NAMN is converted into nicotinic acid adenine dinucleotide (NAAD) through NMN transferase (NMNAT), further generate NAD+. In de novo pathway, tryptophan is converted into NAMN via quinolinate phosphoribosyltransferase (QPRT), and then into NAD+ via the Preiss-Handler pathway. In redox reactions, NAD+ can be phosphorylated to NADP+ by NAD+ kinase. NADP+ can be dephosphorylated to NAD+ by NADP phosphatase. Both the oxidized forms (NAD+ and NADP+) serve as hydride acceptors to generate their reduced forms (NADH and NADPH).
Paper: NAD+ Homeostasis in Diabetic Kidney Disease. Jing Xu, et al. Front Med (Lausanne). 2021;8:703076. PMC8333862, F1
Pathway figure: NAD+ Homeostasis in Diabetic Kidney Disease
